The extracellular signal-regulated kinase (ERK) pathway: a potential therapeutic target in hypertension.
The extracellular signal-regulated kinase (ERK) pathway: a potential therapeutic target in hypertension. Richard E Roberts. J Exp Pharmacol. 2012;4:77-83. PMC4863547, Figure 1

Schematic diagram showing (A) the general signaling pathway for activation of mitogen-activated protein kinases and (B) the specific pathway for activation of extracellular signal-regulated kinase.Abbreviations: ERK, extracellular signal-regulated kinase; MAPK, mitogen-activated protein kinase; MEK, mitogen-activated protein kinase.

Automatic matches of the figure's words to Homo sapiens gene names (unchecked): MAPK12, ARAF, RAF1, MAPK13, BRAF, MAPK9, MAPK10, MAP2K2, MAPK14, MAPK1, MAPK3, MAPK8, MAPK11, MAP2K1
